Sealing pathway schematic for multiple proteins and pathways involved in vesicle mediated repair of plasmalemmal damageSee text for references
Repair of traumatic plasmalemmal damage to neurons and other eukaryotic cells. George D. Bittner, et al. Neural Regen Res. 2016 Jul;11(7):1033-1042. PMC4994430, F1

Sealing pathway schematic for multiple proteins and pathways involved in vesicle mediated repair of plasmalemmal damageSee text for references. Ca2+ influx at a site of plasmalemmal damage activates Ca2+ binding proteins, many of which increase vesicular traffic. The P2X7 protein, activated by ATP, also increases intracellular Ca2+. To date, three parallel sealing pathways have been identified that involve 1) oxidation, 2) calpains, and 3) cAMP (whose levels are mediated by Ca2+ activated adenylate cyclases). (1) The oxidation pathway activates vesicle formation, synaptic membrane fusion proteins (labeled in yellow), and Tri-partite motif proteins (TRIM proteins). (2) Calpains cleave cytoskeletal elements to free vesicles bound to the cytoskeleton, phospholipase C (PLC) and regulatory subunits of PKC isomers. PLC activation, in turn, cleaves the membrane lipid PIP2 into second messengers IP3 and diacylglycerol (DAG). DAG binding to regulatory subunits activates some PKC isomers. Ca2+ and DAG activate additional PKC isomers and the membrane fusion protein MUNC-13. (Note: not all PKC isomers are implicated in plasmalemmal sealing). PKC phosphorylates various isomers of synaptic membrane fusion proteins, and the membrane bound protein MARCKS. MARCKS increases DAG production, thereby enhancing PKC activity. (3) cAMP activates PKA and Epac. PKA directly phosphorylates SNARE proteins, such as SNAP-25 (inhibited by Botulinum toxin (BonT) A/E), synaptotagmin (inhibited by BonT B/TeNT), and syntaxin (inhibited by BonT E). PKA likely does not activate isomers of SNARE proteins required for Golgi membrane fusion (labeled in green) and ESCRT proteins that are inhibited by the fungal toxin Brefeldin A. In contrast, Epac (the guanine exchange factor) activates SNARE proteins in both the Golgi and synaptic membrane fusion pathways that converge at N-ethylmaleimide sensitive factor (NSF: labeled in blue). Finally, both lipid rafts and PEG produce membrane fusion, bypassing NSF.

Text mining of the figure suggests these Homo sapiens genes: TRAT1, PLCZ1, SNAP25, NSF, PLCB1, UNC13A, PLCD4, P2RX7, PRKCQ, PRKCZ, PRKCH, PRKD3, PLCD3, PLCG1, PLCG2, MARCKS, PRKCI, PRKCA, PRKCB, PLCE1, PLCB2, PLCD1, PLCB4, PLCB3, PRKCD, PRKCG, PRKCE
